Organism: Salmonella enteritidis PT4 (strain P125109)

Sub-pathway: D-glyceraldehyde 3-phosphate and glycerone phosphate from D-tagatose 6-phosphate
Step 2 of 2: D-tagatose-1,6-bisphosphate aldolase subunit GatY, gene gatY (SEN3091), UniProt B5QZS8, EC 4.1.2.40
  D-tagatofuranose 1,6-bisphosphate = D-glyceraldehyde 3-phosphate + dihydroxyacetone phosphate [RHEA:22948]
  Cofactors: Zn(2+)
  Evidence for the pathway: by sequence model
Step 2 of 2: D-tagatose-1,6-bisphosphate aldolase subunit GatZ, gene gatZ (SEN3092), UniProt B5QZS9
  Function: Component of the tagatose-1,6-bisphosphate aldolase GatYZ that is required for full activity and stability of the Y subunit. Could have a chaperone-like function for the proper and stable folding of GatY. When expressed alone, GatZ does not show any aldolase activity. Is involved in the catabolism of galactitol.
  Evidence for the pathway: by sequence model

Pathway: D-tagatose 6-phosphate degradation (carbohydrate metabolism) in Salmonella enteritidis PT4 (strain P125109).
